Reaction catalysed:
- Broad endopeptidase specificity
Cofactors recorded on its proteins: Ca(2+) (11)

Swiss-Prot proteins (11 in 8 organisms):
- Bos taurus (Bovine): CAPN2 (Q27971)
- Gallus gallus (Chicken): CAPN2 (Q92178)
- Homo sapiens (Human): CAPN2 (P17655), CAPN8 (A6NHC0)
- Macaca fascicularis (Crab-eating macaque) (Cynomolgus monkey): CAPN2 (Q9GLG1)
- Mus musculus (Mouse): Capn2 (O08529), Capn8 (Q91VA3)
- Oryctolagus cuniculus (Rabbit): CAPN2 (P06814)
- Rattus norvegicus (Rat): Capn2 (Q07009), Capn8 (Q78EJ9)
- Sus scrofa (Pig): CAPN2 (P43367)

This is EC 3.4.22.53, calpain-2.
Other names: calcium-activated neutral protease II; m-calpain; milli-calpain
Class: Hydrolases (EC 3.-.-.-) > Acting on peptide bonds (peptidases) (EC 3.4.-.-) > Cysteine endopeptidases (EC 3.4.22.-)
Comments:
- Cytosolic in animal cells.
- The active enzyme molecule is a heterodimer in which the large subunit contains the peptidase unit, and the small subunit is also a component of EC 3.4.22.52.
- Belongs to peptidase family C2.
- Formerly EC 3.4.22.17 and EC 3.4.24.5.
